Relations of Homo sapiens triglyceride in Recon X, through Pathway Commons
The pairs below are inferred automatically from reactions and complexes. Any citations are for those, not for the pair itself.

triglyceride is produced from diglyceride [PMID 11481335].
triglyceride is used to produce diglyceride [PMID 1301939, 1379598, 1783385, 1969408, 2066663, 2318975 and 13 more].